MNXR186991: reaction in the MetaNetX namespace

Reaction: alpha-D-GalpNAc-(1->3)-[alpha-L-Fucp-(1->2)]-D-Galp + Alcohols = an N-acetyl-alpha-D-galactosaminyl-(1->3)-[alpha-L-fucosyl-(1->2)]-beta-D-galactosyl derivative + H2O
Not balanced or not checked.

The same reaction in each source database:
- ModelSEED rxn46650: H2O + N-Acetyl-alpha-D-galactosaminyl-(1,3)-[alpha-L-fucosyl-(1,2)]-D- galactoside = Alcohols + N-acetyl-alpha-D-galactosaminyl-(1,3)-[alpha-L-fucosyl-(1,2)]-D-galactose
